Glycan: (GlcNAc)1 (Ser/Thr)1
KEGG glycan G12573

Properties
  Mass: 203.2 (Ser/Thr)
  Composition: (GlcNAc)1 (Ser/Thr)1

Reactions
  UDP-N-acetyl-D-glucosamine + [Protein]-L-serine <=> UDP + G12573 (R09304, EC 2.4.1.255)

Cross-references
  GlyTouCan: G49108TO
  JCGGDB: JCGG-STR008276
